Other TRAFs in leukemia
The structure and functions of TRAF families and recent advances of TRAFs in leukemia. Le Gao, et al. Front Oncol. 2026 Feb 25;16(NA). PMC12975478, F4

The role of other TRAFs in leukemia. (A) In CML, CD27-CD70 ligation activates TRAF2 and β-catenin, driving WNT target gene expression and LSC self-renewal. (B) In ALL, DYRK1a phosphorylates TRAF3 upon BAFF stimulation, interfering with NIK degradation and activating non-canonical NF-κB in B-ALL. MiR-141-3p and miR-335-3p target TRAF5, regulating T-ALL cell survival, apoptosis, and chemosensitivity. (C) In CLL, multiple TRAF-dependent pathways regulate disease biology. PKN1 protects TRAF1 from cIAP-mediated degradation during CD40 signaling; PKN1 inhibition (OTSSP167, XL-228) destabilizes TRAF1, inducing cell death. HuR stabilizes TRAF1; HuR inhibition downregulates TRAF1, enhancing apoptosis and drug sensitivity. TRAF2 is essential for CD40-mediated proliferation; TRAF2 deletion paradoxically promotes CLL by rendering cells BAFF-independent. BAFF-R engagement promotes SYK interaction with TRAF2/3 complex, mediating survival signals. MiR-29s suppress TRAF4, impairing CD40-NF-κB activation; BCR inhibitors restore miR-29s to block TRAF4 upregulation. (D) In AML, TRAF2 activates NF-κB downstream of TNFR1; violacein disrupts TRAF2-TNFR1 interaction to induce apoptosis, while KC-53 inhibits TNF-α-induced TRAF2 phosphorylation, blocking p65 nuclear translocation. LILRB3 recruits cFLIP via TRAF2, activating NF-κB and suppressing anti-tumor T cells. ZC3H15 interacts with TRAF2, potentially mediating NF-κB signaling. TRAF7 functions as a tumor suppressor; miR-126 overexpression downregulates TRAF7, blocking c-FLIP and promoting leukemogenesis

Candidate Homo sapiens genes, from OCR of the figure and alias matching: TRAF2, TNIK, CD27, CD40, PKN1, TRAF1, CD70, DYRK1A, SYK, LILRB3, ZC3H15
